POLL (polymerase (DNA directed), lambda)
Signalling relations curated in SPIKE. Organism: Homo sapiens.

Upstream: ATM regulates (effect not stated) POLL by phosphorylation [Matsuoka 2007, PMID 17525332]
Downstream: POLL activates (+) Damage processing [Daley 2005, PMID 15964833]
Downstream: POLL activates (+) AP [Burma 2006, PMID 16822724]
Interacts with: LDOC1 (IP) [PMID 16189514]; UBC (IP) [PMID 18688254]; PCNA (IP) [PMID 16189514]; XRCC4 [PMID 14561766]